Pathway figure: JAK2 and CSF3R mutated patients can benefit of ruxolitinb treatment
Paper: Targeting few to help hundreds: JAK, MAPK and ROCK pathways as druggable targets in atypical chronic myeloid leukemia. Stefania Rocca, et al. Mol Cancer. 2018;17:40. PMC5817721, F1
Candidate Homo sapiens genes, from OCR of the figure and alias matching: JAK3, STAT5A, TYK2, JAK1, STAT3, STAT6, STAT5B, STAT4, STAT2, JAK2, CSF3R, STAT1

Caption: JAK2 and CSF3R mutated patients can benefit of ruxolitinb treatment. In basal conditions, JAK2 signaling is initiated by the binding of cytokines to the associated receptors. Once activated, JAK phosphorylates STAT proteins inducing their dimerization and translocation to the nucleus, where they activate or suppress gene transcription. In the presence of JAK2 V617F mutation, the JAK/STAT pathway is constitutively activated. CSF3R is known to signal through the JAK tyrosine kinase pathway. CSF3R membrane proximal mutations, such as T615A, T618I and T640 N, constitutively activate JAK-mediated signaling and are sensitive to its kinase inhibitor ruxolitinib
